Receptor: CD83
Organism: Homo sapiens
Protein name: CD83 antigen

Ligands in cell-cell communication lists:
1. FGFR2 (Fibroblast growth factor receptor 2): listed by CellPhoneDB (via LIANA)